Receptor: PMVK
Organism: Homo sapiens
Protein name: Phosphomevalonate kinase

Ligands in cell-cell communication lists:
(R)-5-Diphosphomevalonic acid: listed by MEBOCOST; metabolite enzyme